Regulon: PuuR regulon
Species: Escherichia coli K-12 MG1655
Database: RegulonDB 14.5
Description: PuuR is a transcription repressor that regulates transcription of several genes and operons involved in putrescine utilization and transport. Transcription of puuA was induced in a puuR deletion mutant . This regulator is comprised of two domains: the carboxy-terminal domain, which is similar to cupin superfamily proteins, and the amino-terminal domain, which has high similarity to regulators of the HTH-XRE family. Nemoto et al. showed that this regulator binds to four target sites in the divergent region located between the operons puuA and puuDR. Its regulator represses transcription by overlapping the promoters puuAp and puuDp, and the binding targets for PuuR consist of 15 nucleotides, with the following recognition sequence: AAAATATAATGAACA. The transcription of the puu genes occurs when putrescine interacts with PuuR; this effect changes the conformation of PuuR, and its regulator dissociates from the binding sites.
Encoded by: puuR
Also called: YcjC; PuuR
Active forms: PuuR
Inactive forms: PuuR-putrescine
Effectors that inactivate it: putrescine
Regulator type: transcription factor
Targets: 8 genes (0 activated, 8 repressed, 0 both)
Site symmetry: inverted-repeat
Sequences: binding site in capitals, flanks in lower case

Regulated transcription units and genes:
- puuDRCBE (promoter puuDp, sigma38): puuD, γ-glutamyl-γ-aminobutyrate hydrolase; puuR, DNA-binding transcriptional repressor PuuR; puuC, γ-glutamyl-γ-aminobutyraldehyde dehydrogenase; puuB, γ-glutamylputrescine oxidase; puuE, 4-aminobutyrate aminotransferase PuuE
    repressor, site cgttatcaaaGCGTAAAATATAATGACCACcattcgaatc at -94.5 from the transcription start; strong evidence (binding of purified proteins; inferred by curator; gene expression analysis). PMID 18495664, 19181795, 22522900
    repressor, site ccactgctagATTGAAAAAATATTGAACATaaaggtcatt at 1.5 from the transcription start; strong evidence (binding of purified proteins; inferred by curator; gene expression analysis). PMID 18495664, 19181795, 22522900
    repressor, site aagcgcagtaATGGCGATAATTTAGTCCACtttgtgagat at 43.5 from the transcription start; confirmed evidence (binding of purified proteins; site mutation; inferred by curator; gene expression analysis). PMID 18495664, 19181795, 22522900
    repressor, site gagattgagcATGGAAAATATAATGAACAAtccggttatc at 78.5 from the transcription start; strong evidence (binding of purified proteins; inferred by curator; gene expression analysis). PMID 18495664, 19181795, 22522900
- puuAP (promoter puuAp, sigma38): puuA, glutamate-putrescine ligase; ymjE, protein YmjE; puuP, putrescine:H+ symporter PuuP
    repressor, site gattcgaatgGTGGTCATTATATTTTACGCtttgataacg at 11.5 from the transcription start; strong evidence (binding of purified proteins; inferred by curator; gene expression analysis). PMID 18495664, 19181795, 22522900
    repressor, site aatgacctttATGTTCAATATTTTTTCAATctagcagtgg at -84.5 from the transcription start; strong evidence (binding of purified proteins; inferred by curator; gene expression analysis). PMID 18495664, 19181795, 22522900
    repressor, site atctcacaaaGTGGACTAAATTATCGCCATtactgcgctt at -126.5 from the transcription start; confirmed evidence (binding of purified proteins; site mutation; inferred by curator; gene expression analysis). PMID 18495664, 19181795, 22522900
    repressor, site gataaccggaTTGTTCATTATATTTTCCATgctcaatctc at -161.5 from the transcription start; strong evidence (binding of purified proteins; inferred by curator; gene expression analysis). PMID 18495664, 19181795, 22522900
